Organism: Pseudomonas savastanoi pv. phaseolicola (strain 1448A / Race 6) (Pseudomonas syringae pv. phaseolicola (strain 1448A / Race 6))

Sub-pathway: O-succinyl-L-homoserine from L-homoserine
Step 1 of 1: Homoserine O-succinyltransferase, gene metXS (PSPPH_0465), UniProt Q48PA1, EC 2.3.1.46
  L-homoserine + succinyl-CoA = O-succinyl-L-homoserine + CoA [RHEA:22008]
  Location: Cytoplasm
  Evidence for the pathway: by sequence model

Pathway: L-methionine biosynthesis via de novo pathway (amino-acid biosynthesis) in Pseudomonas savastanoi pv. phaseolicola (strain 1448A / Race 6) (Pseudomonas syringae pv. phaseolicola (strain 1448A / Race 6)).
